RegR regulon
Streptococcus equi subsp. zooepidemicus MGCS10565, RegPrecise 3

Biological process: Hyaluronate utilization
Effector: Hyaluronate oligosaccharide phosphate
Regulator family: LacI
Regulator locus tag: Sez_1309
Regulog: RegR - Streptococcaceae
Regulator type: Transcription factor
Regulation mode: repressor
Size: 10 genes in 2 operons
Method: comparative genomics reconstruction; positions are relative to the first gene's start codon

Regulated operons:
Operon kduD-kduI-kdgK-kdgA-hyl
  Sites: TTAGTTTACCGGTTTACTTA at -293 (score 5.3); TTGGTAAACAGGTTTACTTA at -45 (score 6.1)
  kduD (Sez_1303): 2-dehydro-3-deoxy-D-gluconate 5-dehydrogenase (EC 1.1.1.127)
  kduI (Sez_1302): 5-keto-4-deoxyuronate isomerase (EC 5.3.1.17)
  kdgK (Sez_1301): 2-dehydro-3-deoxygluconate kinase (EC 2.7.1.45)
  kdgA (Sez_1300): 2-dehydro-3-deoxyphosphogluconate aldolase (EC 4.1.2.14)
  hyl (Sez_1299): Hyaluronate lyase precursor (EC 4.2.2.1)
Operon hylD-ugl-hylE-hylF-hylG
  Sites: TAAGTAAACCTGTTTACCAA at -281 (score 6.1); TAAGTAAACCGGTAAACTAA at -33 (score 5.3)
  hylD (Sez_1304): PTS system, hyaluronate-oligosaccharide-specific IIA component (EC 2.7.1.69)
  ugl (Sez_1305): Unsaturated glucuronyl hydrolase (EC 3.2.1.-)
  hylE (Sez_1306): PTS system, hyaluronate-oligosaccharide-specific IIB component (EC 2.7.1.69)
  hylF (Sez_1307): PTS system, hyaluronate-oligosaccharide-specific IIC component (EC 2.7.1.69)
  hylG (Sez_1308): PTS system, hyaluronate-oligosaccharide-specific IID component (EC 2.7.1.69)
